Aldr4 (MGI:MGI:105040)
Organism: Mus musculus
Type: Gene Ontology causal activity model

Annotated activities:
- Aldr4 has aldose reductase (NADPH) activity [direct assay: PMID 3899099]